Organism: Bos taurus
Type: enzyme
General function: Involved in GTP binding

Associated metabolites
Guanosine monophosphate

Protein: Guanylate binding protein 1, interferon-inducible (gene GBP1, UniProt A5D955, BMDBP01588)